GRB14 (growth factor receptor-bound protein 14)
Signalling relations curated in SPIKE. Organism: Homo sapiens.

- Interacts with: MAP3K14 (IP) [PMID 12853971]; INSR [PMID 16582879]